Transport systems of one family in the Transporter Classification Database (Pore-Forming Toxins (Proteins and Peptides)).

β-purothionin (A-I) precursor
  Example: β-purothionin precursor of Triticum aestivum [Plants]
  Substrates: molecule
  Protein: THI1.3 (P01543) - Purothionin A-1 - Triticum aestivum (Wheat) - Secreted
  Structures: 1BHP
  PMIDs: 914810, 990986, 15299761

Viscotoxin B precursor Plants Viscotoxin B precursor of Viscum album
  Substrates: molecule
  Protein: THI2.2 (P08943) - Viscotoxin-B - Viscum album (European mistletoe) - Secreted
  Structures: 1JMP, 2V9B
  PMIDs: 1710983, 5568678, 12733989

This is The Plant Thionine (PT) Family (TC 1.C.44).